Phosphatidylinositol 3,4,5-trisphosphate 3-phosphatase and dual-specificity protein phosphatase daf-18 (gene DAF-18, UniProt G5EE01, HMDBP14121); also called Abnormal dauer formation protein 18

Organism: Caenorhabditis elegans
EC: 3.1.3.16, 3.1.3.48, 3.1.3.67
Specific function: Acts as a dual-specificity protein phosphatase, dephosphorylating tyrosine-, serine- and threonine-phosphorylated proteins (By similarity). Also acts as a lipid phosphatase, removing the phosphate in the D3 position of the inositol ring from phosphatidylinositol 3,4,5-trisphosphate (PubMed:15637588). By dephosphorylating PtdIns(3,4,5)P3 antagonizes PtdIns(3,4,5)P3 production by age-1/PI3K and thus, negatively regulates daf-2-mediated processes including dauer formation, longevity, fat metabolism, chemotaxis towards salt, thermotolerance and axon guidance (PubMed:9885576, PubMed:10209098, PubMed:10377431, PubMed:16950159, PubMed:19249087, PubMed:23995781, PubMed:10077613, PubMed:20207731). Similarly, promotes apoptosis during embryonic development by suppressing the recruitment of the prosurvival kinases akt-1/2 to the plasma membrane (PubMed:25383666). In addition, regulates Z2/Z3 germline precursor cell cycle by maintaining them arrested at the G2 stage and by controlling their growth during L1 diapause (PubMed:16631584). After sperm depletion in larvae and adult hermaphrodites, promotes germline stem cell quiescence and oocyte accumulation (PubMed:26552888). By dephosphorylating ephrin-like receptor vab-1 on tyrosine residues, negatively regulates oocyte maturation downstream of vab-1 and upstream of mpk-1, independently of daf-2 (PubMed:19853560). Plays a role in postembryonic muscle arm extensions (PubMed:18436204). Required for neurite outgrowth during AIY interneuron embryonic development (PubMed:22069193). Mainly independently of daf-2, negatively regulates vulva induction probably by inhibiting mpk-1 phosphorylation (PubMed:22916028). Both lipid and protein phosphatase activities are required for the regulation of vulva induction (PubMed:22916028).
Domains: PTEN_C2 (PF10409), Y_phosphatase (PF00102)

Associated metabolites
Phosphatidylinositol 3,4,5-trisphosphate

Pathways
Autophagy - animal (map04140); Axon regeneration (map04361); FoxO signaling pathway (map04068); Inositol phosphate metabolism (map00562); Longevity regulating pathway - worm (map04212); mTOR signaling pathway (map04150); Phosphatidylinositol signaling system (map04070)

Gene Ontology
Biological process: protein import into nucleus; protein dephosphorylation; positive regulation of positive chemotaxis; determination of adult lifespan; dephosphorylation; chemotaxis; regulation of chemotaxis; phosphatidylinositol 3-kinase signaling; response to heat; phosphatidylinositol dephosphorylation; learning or memory; response to salt; regulation of protein kinase B signaling; positive regulation of dauer larval development; dauer larval development; negative regulation of cell proliferation; chemosensory behavior; cell motility
Cellular component: neuronal cell body; perikaryon; dendrite; cell projection; internal side of plasma membrane; axon; nucleus; plasma membrane; cytosol
Molecular function: protein serine phosphatase activity; protein threonine phosphatase activity; protein tyrosine phosphatase activity; lipid binding; phosphatidylinositol-3,4,5-trisphosphate 3-phosphatase activity

References
PMID 9851916, PMID 9885576, PMID 10209098, PMID 10077613, PMID 15637588, PMID 16631584, PMID 16481471, PMID 18436204, PMID 19853560, PMID 19249087, PMID 20207731, PMID 22069193, PMID 22916028, PMID 23995781, PMID 26552888